Regulated entity: PSEN2
Type: protein
Organism: Homo sapiens
Identifier: P49810
Protein name: Presenilin-2

Curated causal relations that act on it:
1. APH1A (Gamma-secretase subunit APH-1A) up-regulates PSEN2 by binding.
  Evidence (PMID 12297508; Homo sapiens, brain): Gamma secretase subunit. Leads to ps1/ps2 eterodimer complex stabilisation. By using co-immunoprecipitation and nickel affinity pull-down approaches, we now show that mammalian aph-1 (maph-1), a conserved multipass membrane protein, physically associates with nicastrin and the heterodimers of the presenilin amino- and carboxyl-terminal fragments in human cell lines and in rat brain.
2. APH1B (Gamma-secretase subunit APH-1B) up-regulates PSEN2 by binding.
  Evidence (PMID 12297508; Homo sapiens, brain): By using co-immunoprecipitation and nickel affinity pull-down approaches, we now show that mammalian aph-1 (maph-1), a conserved multipass membrane protein, physically associates with nicastrin and the heterodimers of the presenilin amino- and carboxyl-terminal fragments in human cell lines and in rat brain.
3. NCSTN (Nicastrin) up-regulates PSEN2 by binding.
  Evidence (PMID 10993067; Homo sapiens; Gamma secretase subunit. Leads to PS1/PS2 eterodimer complex stabilisation): Nicastrin, a transmembrane glycoprotein, forms high molecular weight complexes with presenilin 1 and presenilin 2.
4. CASP1 (Caspase-1) up-regulates the activity of PSEN2 by cleavage at Asp329 (EMEEDSYdSFGEPSY), Asp326 (YDPEMEEdSYDSFGE).
  Evidence (PMID 10069390; in vitro): In decreasing order of activity, caspase-8, -3, -1, -6 and -7 proteolysed PS2 at the recognition site D326SYD329.
5. CASP3 (Caspase-3) up-regulates the activity of PSEN2 by cleavage at Asp329 (EMEEDSYdSFGEPSY), Asp326 (YDPEMEEdSYDSFGE).
  Evidence (PMID 10069390; in vitro): In decreasing order of activity, caspase-8, -3, -1, -6 and -7 proteolysed PS2 at the recognition site D326SYD329.
6. CASP6 (Caspase-6) up-regulates the activity of PSEN2 by cleavage at Asp326 (YDPEMEEdSYDSFGE), Asp329 (EMEEDSYdSFGEPSY).
  Evidence (PMID 10069390; in vitro): In decreasing order of activity, caspase-8, -3, -1, -6 and -7 proteolysed PS2 at the recognition site D326SYD329.
7. CASP7 (Caspase-7) up-regulates the activity of PSEN2 by cleavage at Asp326 (YDPEMEEdSYDSFGE), Asp329 (EMEEDSYdSFGEPSY).
  Evidence (PMID 10069390; in vitro): In decreasing order of activity, caspase-8, -3, -1, -6 and -7 proteolysed PS2 at the recognition site D326SYD329.
8. CASP8 (Caspase-8) up-regulates the activity of PSEN2 by cleavage at Asp326 (YDPEMEEdSYDSFGE), Asp329 (EMEEDSYdSFGEPSY).
  Evidence (PMID 10069390; in vitro): In decreasing order of activity, caspase-8, -3, -1, -6 and -7 proteolysed PS2 at the recognition site D326SYD329.
9. CSNK1D (Casein kinase I isoform delta) up-regulates the activity of PSEN2 by phosphorylation at Ser327 (DPEMEEDsYDSFGEP), Ser330 (MEEDSYDsFGEPSYP), Ser335 (YDSFGEPsYPEVFEP).
  Evidence (PMID 9558331; in vitro): In vitro the large hydrophilic loop of PS-2 between transmembrane domains 6 and 7 can be phosphorylated by casein kinase-1 (CK-1) and CK-2, but not by PKA or PKC. Quantitative analysis of in vitro phosphorylation demonstrates the presence of two phosphorylation sites for CK-1 and a single site for CK-2. A deletion analysis revealed that the CTF of PS-2 is phosphorylated in vivo within an acidic sequence containing three potential phosphorylation sites for CKs (serines 327, 330, and 335). These data suggest that CK type protein kinases phosphorylate the CTF of PS-2 within its hydrophilic loop domain in vivo. Interestingly, the potential phosphorylation sites are located directly adjacent to the recently identified caspase cleavage sites.
10. CSNK2A1 (Casein kinase II subunit alpha) up-regulates the activity of PSEN2 by phosphorylation at Ser335 (YDSFGEPsYPEVFEP), Ser327 (DPEMEEDsYDSFGEP), Ser330 (MEEDSYDsFGEPSYP).
  Evidence (PMID 9558331; in vitro): In vitro the large hydrophilic loop of PS-2 between transmembrane domains 6 and 7 can be phosphorylated by casein kinase-1 (CK-1) and CK-2, but not by PKA or PKC. Quantitative analysis of in vitro phosphorylation demonstrates the presence of two phosphorylation sites for CK-1 and a single site for CK-2. A deletion analysis revealed that the CTF of PS-2 is phosphorylated in vivo within an acidic sequence containing three potential phosphorylation sites for CKs (serines 327, 330, and 335). These data suggest that CK type protein kinases phosphorylate the CTF of PS-2 within its hydrophilic loop domain in vivo. Interestingly, the potential phosphorylation sites are located directly adjacent to the recently identified caspase cleavage sites.
11. ESR1 (Estrogen receptor) increases the expression of PSEN2 by transcriptional regulation (indirect).
  Evidence (PMID 14764652): Estrogen-induced transcriptional activities of both ERalpha and ERbeta and mRNA expression of estrogen-responsive genes, including pS2, c-myc, and cyclin D1, were suppressed by PP5 but enhanced by PP5 antisense oligonucleotide.
12. CSNK1A1 (Casein kinase I isoform alpha) acts, with unknown effect, on PSEN2 by phosphorylation at Ser19 (EVCDERTsLMSAESP), Ser9 (LTFMASDsEEEVCDE), Ser7 (sDSEEEVC).
  Evidence (PMID 8972483; in vitro): In vivo phosphorylation of PS-2 was mapped to serine residues 7, 9, and 19 within an acidic stretch at the N terminus, which is absent in PS-1. casein kinase (CK)-1 and CK-2 were shown to phosphorylate the N terminus of PS-2 in vitro.
13. CSNK1D (Casein kinase I isoform delta) acts, with unknown effect, on PSEN2 by phosphorylation at Ser7 (sDSEEEVC), Ser9 (LTFMASDsEEEVCDE), Ser19 (EVCDERTsLMSAESP).
  Evidence (PMID 8972483; in vitro): In vivo phosphorylation of PS-2 was mapped to serine residues 7, 9, and 19 within an acidic stretch at the N terminus, which is absent in PS-1. casein kinase (CK)-1 and CK-2 were shown to phosphorylate the N terminus of PS-2 in vitro.
14. CSNK2A1 (Casein kinase II subunit alpha) acts, with unknown effect, on PSEN2 by phosphorylation at Ser19 (EVCDERTsLMSAESP), Ser9 (LTFMASDsEEEVCDE), Ser7 (sDSEEEVC).
  Evidence (PMID 8972483; in vitro): In vivo phosphorylation of PS-2 was mapped to serine residues 7, 9, and 19 within an acidic stretch at the N terminus, which is absent in PS-1. casein kinase (CK)-1 and CK-2 were shown to phosphorylate the N terminus of PS-2 in vitro.